Maltase-glucoamylase, intestinal (MGAM, UniProt O43451)

Organism: Homo sapiens
EC: 3.2.1.20; 3.2.1.3

Function
May serve as an alternate pathway for starch digestion when luminal alpha-amylase activity is reduced because of immaturity or malnutrition. May play a unique role in the digestion of malted dietary oligosaccharides used in food manufacturing.

Reactions catalysed
4 α-D-Glucose => Glycogen
Dextrin => 3 α-D-Glucose
D-Maltose => 2 α-D-Glucose